A compound

[Properties]
* Formula: C12H9N3O
* Exact mass: 211.0746
* Mol weight: 211.22

The compound described above: Milrinone
KEGG compound C07224

[Comment]
* Same as: D00417

[Cross-references]
* CAS: 78415-72-2
* PubChem: 9433
* ChEBI: 50693
* PDB-CCD: MIL[PDBj]
* NIKKAJI: J23.655A
